Pathway: L-proline biosynthesis
Organism: Synechococcus sp. (strain RCC307)

Class: Amino-acid biosynthesis

Sub-pathway: L-glutamate 5-semialdehyde from L-glutamate
Step 2 of 2: Gamma-glutamyl phosphate reductase, gene proA (SynRCC307_0926), UniProt A5GSH0, EC 1.2.1.41
  L-glutamate 5-semialdehyde + phosphate + NADP(+) = L-glutamyl 5-phosphate + NADPH + H(+) [RHEA:19541]
  Location: Cytoplasm
  Evidence for the pathway: by sequence model
